Curated chemical-gene interactions, Comparative Toxicogenomics Database
Organism: Homo sapiens

The compound results in decreased expression of mRNA:
- ABCG1, ABCG5, ABO, ACER2, ACOT11, ACSS1, ACTL7A, ADAMTS19, ADH4, AKAP5, AKNAD1, ALDH1A3, ALDOB, AMOTL1, ANKRD61, AOC4P, APELA, APOA4, APOF, ARHGEF3-AS1, ATOH8, ATP2B3, ATXN7L1, BASP1, BICRA, BPI, C16orf90, C3orf22, C9, C9orf50, CACNA1D, CARMN, CCL4L2, CD28, CDH23, CELA2B, CFAP276, CFAP58, CFAP61, CFAP97D1, CGREF1, CHST13, CLEC2D, COX4I2, CRABP1, CRHR1, CRYBA2, CRYGA, CRYGD, CSMD2, CSPG4, CTNNA3, CYP2E1, CYP2R1, CYP46A1, CYP4A11, CYP7A1, DDR2, DEFB132, DERL3, DNAAF19, DNMT3L, DRGX, DSCAS, DUSP2, DUX4, EGFLAM, F13A1, FAM181A, FAM187B, FCER1A, FGF5, FLNA, FOLR2, FOXL3-OT1, FRMPD2, FSCN1, G6PC1, GABRP, GHRHR, GNMT, GOLGA6L7, GP9, GPAT2, GTSCR1, GUCA1B, H1-9P, HBA2, HBD, HBG1, HBQ1, HCP5B, HDC, HEPH, HMGCS2, HMX1, HOMER2, HOXA10-AS, HTR2A, IGSF3, INHBE, IRF6, ISLR2, ITGAD, JAG2, KCNK7, KDM2B, KIAA0825, KIF17, KIF5A, KIZ, KRTAP3-1, LARGE-AS1, LBH, LCN1, LCTL, LDLRAD4-AS1, LILRB4, LRRC31, LRTM3, LRTOMT, MAB21L3, MAB21L4, MATN1, MCF2L, MEG3, MFAP5, MIOX, MKRN9P, MMP21, MRGPRE, MRO, MSX2, MUC3A, MUC5AC, MYOG, MYRFL, NIBAN1, NID2, NPHS2, NUTM2F, OBSCN, ODF4, OPRL1, OR10C1, OR10G8, OR2T1, OR4D10, OVOS2P, P4HA2-AS1 (PMID 30458266)
- PABPN1L, PAK1, PALLD, PANX3, PCAT7, PIK3CD-AS2, PLEKHG7, PNLIPRP1, PRAMEF8, PRG2, PRR34, PRSS3, PRSS3P2, PURG, RAI1, RASAL2, RET, RND1, RPP25, RPS6KL1, RTP3, RUNX2, SCN4B, SEC14L3, SELE, SH2D2A, SIGLEC10, SLC16A11, SLC22A7, SLC4A1, SLC5A5, SLC6A5, SLC9A1, SLIT1, SMCO1, SPDEF, SPI1, SRMS, SRRM2-AS1, STUM, SULT1E1, SYNGAP1, TBX2, TERF1, TEX21P, TM6SF2, TMED3, TMEM125, TMEM179, TNNI1, TNNT3, TNRC18, TPBGL, TRPV6, TSTD2, TXNL1, UBL4B, UBR4, USP17L25, WDR37, WDR38, WDR5B, WFDC2, WNT1, WNT10A, WWTR1-AS1, XG, ZG16, ZNF285, ZNF568, ZNF7, ZNF835, ZNF91, ZSCAN12 (PMID 30458266)
- CGA, CGB3, HBEGF, MMP2, MMP9, PGF, PLAU, TNF, VEGFC (PMID 26852204)
- ABCC3, CYP8B1, SLC10A1, SLC51A (PMID 36291160)
- ACOX1, CD36 (PMID 30989312)
- ARG1 (PMID 32194361)
- NR1I3 (PMID 33575850)

The compound results in increased expression of mRNA:
- ADGRL3-AS1, C18orf63, CRPPA, CYBA, CYP1A2, CYP2B6, CYP3A4, CYP3A43, CYP3A7, DNAH12, GFM1, GSTM2, HMGCR, HSD17B7, INSIG1, LSS, MVD, NUTM1, PTPRC, RNF112, SLA, SLC22A15, SNAI1, SQLE, TBX21, TEX38, TICRR, TMEM106B, TMEM97, UGT1A1 (PMID 30458266)
- AKR1B10, FASN, GPD1, MLXIPL, SREBF1 (PMID 30989312)
- ACAT2, HMGCS1, MSMO1 (PMID 36291160)
- SERPINE2, TIMP1, TIMP2 (PMID 26852204)
- ANXA10 (PMID 32194361)
- CYP1A1 (PMID 25233012)

The compound results in decreased activity of protein:
- ABCB11, NR1I3 (PMID 36291160)
- CYP19A1 (PMID 12127262)
- CYP3A4 (PMID 37422065)
- CYP51A1 (PMID 16989930)
- SLC22A8 (PMID 36669674)

The compound results in increased expression of protein:
- CYP1A1, S100P (PMID 32194361)
- BAX (PMID 26852204)

The compound results in increased activity of protein:
- CYP1A1 (PMID 19070657)
- CYP1A2 (PMID 30458266)
- NR1I2 (PMID 28728110)

The compound results in decreased expression of protein:
- BCL2 (PMID 26852204)

The compound binds to protein:
- CYP2C9 (PMID 29621561)

The compound binds to protein alternative form:
- CYP2C9 (PMID 29621561)

Interactions in context:
- the compound promotes the reaction [propiconazole results in decreased expression of ABCB11 mRNA] (PMID 36291160)
- [propiconazole co-treated with the compound] results in decreased expression of ACOX1 mRNA (PMID 30989312)
- [the compound co-treated with fludioxonil] results in decreased expression of ACOX1 mRNA (PMID 33575850)
- AHR protein affects the reaction [the compound results in increased expression of CYP1A1 mRNA] (PMID 30458266)
- AHR protein affects the reaction [the compound results in increased expression of CYP1A2 mRNA] (PMID 30458266)
- [propiconazole co-treated with the compound] results in increased expression of AKR1B10 mRNA (PMID 30989312)
- [propiconazole co-treated with prochloraz co-treated with the compound] inhibits the reaction [Dihydrotestosterone results in increased activity of AR protein] (PMID 26602169)
- [the compound co-treated with prochloraz] inhibits the reaction [Dihydrotestosterone results in increased activity of AR protein] (PMID 26602169)
- the compound inhibits the reaction [[6-fluorotestosterone co-treated with Norgestrel] binds to and results in increased activity of AR protein] (PMID 33049310)
- the compound inhibits the reaction [Dihydrotestosterone results in increased activity of AR protein] (PMID 26602169)
- the compound inhibits the reaction [Dihydrotestosterone results in increased expression of AR mRNA] (PMID 21310686)
- the compound inhibits the reaction [Metribolone results in increased activity of AR protein] (PMID 18324785)
- [propiconazole co-treated with the compound] results in decreased expression of CD36 mRNA (PMID 30989312)
- 2-methyl-2H-pyrazole-3-carboxylic acid (2-methyl-4-o-tolylazophenyl)amide inhibits the reaction [the compound results in increased expression of CYP1A1 mRNA] (PMID 25233012, 30458266)
- [propiconazole co-treated with the compound] results in increased expression of CYP1A1 mRNA (PMID 30458266)
- [the compound co-treated with fludioxonil] results in increased expression of CYP1A1 mRNA (PMID 33575850)
- the compound inhibits the reaction [Tetrachlorodibenzodioxin results in increased activity of CYP1A1 protein] (PMID 19070657)
- 2-methyl-2H-pyrazole-3-carboxylic acid (2-methyl-4-o-tolylazophenyl)amide inhibits the reaction [the compound results in increased expression of CYP1A2 mRNA] (PMID 30458266)
- [propiconazole co-treated with the compound] results in increased activity of CYP1A2 protein (PMID 30458266)
- [propiconazole co-treated with the compound] results in increased expression of CYP1A2 mRNA (PMID 30458266)
- [the compound co-treated with fludioxonil] results in increased expression of CYP1A2 mRNA (PMID 33575850)
- [the compound co-treated with fludioxonil] results in increased expression of CYP2B6 mRNA (PMID 33575850)
- [Amiodarone co-treated with Benzoic Acid co-treated with cyproconazole co-treated with flusilazole co-treated with enilconazole co-treated with prochloraz co-treated with propiconazole co-treated with the compound] results in increased expression of CYP3A4 protein (PMID 34273450)
- [the compound results in increased activity of NR1I2 protein] which results in increased expression of CYP3A4 mRNA (PMID 29420809)
- the compound binds to and results in increased activity of ESR1 protein (PMID 33049310)
- [propiconazole co-treated with the compound] results in increased expression of FASN mRNA (PMID 30989312)
- [propiconazole co-treated with the compound] results in increased expression of GPD1 mRNA (PMID 30989312)
- [propiconazole co-treated with the compound] results in increased expression of INSIG1 mRNA (PMID 30989312)
- [propiconazole co-treated with the compound] results in increased expression of MLXIPL mRNA (PMID 30989312)
- [the compound co-treated with fludioxonil] results in decreased expression of MLXIPL mRNA (PMID 33575850)
- the compound binds to and results in increased activity of NR1I2 protein (PMID 33049310)
- the compound binds to and results in decreased activity of NR1I3 protein (PMID 29420809)
- [the compound co-treated with fludioxonil] results in decreased expression of NR1I3 mRNA (PMID 33575850)
- the compound binds to and results in increased activity of PPARG protein (PMID 33049310)
- [propiconazole co-treated with the compound] results in increased expression of SREBF1 mRNA (PMID 30989312)

Effects on cell and tissue processes:
- the compound affects androgen receptor signaling pathway, in Cell Line (PMID 39365753)
- the compound affects ATP metabolic process, in Induced Pluripotent Stem Cells (PMID 32949729)
- the compound affects ATP metabolic process, in Neural Stem Cells (PMID 32949729)
- [the compound affects ATP metabolic process] which results in decreased abundance of Adenosine Triphosphate, in Induced Pluripotent Stem Cells (PMID 32949729)
- [the compound affects ATP metabolic process] which results in decreased abundance of Adenosine Triphosphate, in Neural Stem Cells (PMID 32949729)
- [the compound results in decreased activity of ABCB11 protein] which results in decreased bile acid and bile salt transport, in Cell Membrane, HEK293 Cells (PMID 36291160)
- the compound results in decreased chorionic trophoblast cell development, in Trophoblasts, Cell Line (PMID 26852204)
- [the compound co-treated with propiconazole co-treated with epoxiconazole] results in decreased estrogen biosynthetic process, in Adrenal Cortex, Cell Line, Tumor (PMID 20132345)
- the compound results in decreased estrogen biosynthetic process, in Adrenal Cortex, Cell Line, Tumor (PMID 20132345)
- the compound results in increased head development, in Head (PMID 31708466)
- the compound affects intracellular estrogen receptor signaling pathway, in Cell Line (PMID 39365753)
- the compound results in increased negative regulation of cell population proliferation, in Hep G2 Cells (PMID 32949729)
- the compound results in increased negative regulation of cell population proliferation, in Induced Pluripotent Stem Cells (PMID 32949729)
- the compound results in increased negative regulation of cell population proliferation, in Neural Stem Cells (PMID 32949729)
- the compound results in increased negative regulation of membrane potential, in Cell Membrane, Hepatocytes, Cell Line (PMID 36291160)
- the compound results in increased positive regulation of apoptotic process, in Trophoblasts, Cell Line (PMID 26852204)
- the compound results in decreased positive regulation of mitotic cell cycle, in Trophoblasts, Cell Line (PMID 26852204)
- the compound results in increased positive regulation of response to DNA damage stimulus, in Cell Line, Tumor (PMID 36754225)
- the compound results in decreased positive regulation of trophoblast cell migration, in Trophoblasts, Cell Line (PMID 26852204)
- the compound affects regulation of steroid biosynthetic process, in Adrenal Cortex, Cell Line, Tumor (PMID 26781511)
- [the compound co-treated with propiconazole co-treated with epoxiconazole] results in decreased testosterone biosynthetic process, in Adrenal Cortex, Cell Line, Tumor (PMID 20132345)
- the compound results in decreased testosterone biosynthetic process, in Adrenal Cortex, Cell Line, Tumor (PMID 20132345)
- NR1I2 protein affects the reaction [the compound results in increased triglyceride biosynthetic process], in Hepatocytes, Cell Line (PMID 30989312)
- NR1I3 protein affects the reaction [[propiconazole co-treated with the compound] results in increased triglyceride biosynthetic process], in Hepatocytes, Cell Line (PMID 30989312)
- [propiconazole co-treated with the compound] results in increased triglyceride biosynthetic process, in Hepatocytes, Cell Line (PMID 30989312)
- the compound results in increased triglyceride biosynthetic process, in Hepatocytes, Cell Line (PMID 30989312)
- [Amiodarone co-treated with Benzoic Acid co-treated with cyproconazole co-treated with flusilazole co-treated with enilconazole co-treated with prochloraz co-treated with propiconazole co-treated with the compound] affects triglyceride metabolic process, in Liver, Cell Line, Tumor (PMID 34273450)
- [[Amiodarone co-treated with Benzoic Acid co-treated with cyproconazole co-treated with flusilazole co-treated with enilconazole co-treated with prochloraz co-treated with propiconazole co-treated with the compound] affects triglyceride metabolic process] which results in increased abundance of Triglycerides, in Liver, Cell Line, Tumor (PMID 34273450)
- the compound affects triglyceride metabolic process, in Liver, Cell Line, Tumor (PMID 32810590, 34273450)
- the compound affects triglyceride metabolic process, in Liver, Cell Line (PMID 33575850)
- [the compound affects triglyceride metabolic process] which results in increased abundance of Triglycerides, in Liver, Cell Line, Tumor (PMID 32810590, 34273450)
- [the compound affects triglyceride metabolic process] which results in increased abundance of Triglycerides, in Liver, Cell Line (PMID 33575850)
- the compound promotes the reaction [[propiconazole affects triglyceride metabolic process] which results in increased abundance of Triglycerides], in Liver, Cell Line (PMID 33575850)

Compound: tebuconazole (MeSH C087114)
